A KEGG ortholog group

[Diseases]
Symptomatic generalized epilepsies (H00577)
Schizophrenia (H01649)

[Functional classification]
KEGG Orthology (KO) > Brite Hierarchies > Protein families: genetic information processing > Membrane trafficking
Membrane trafficking > Exocytosis > Small GTPases and associated proteins > Rab associated proteins

This ortholog is synapsin.
KEGG ortholog K19941
Symbol: SYN

[Genes in model organisms]
Homo sapiens (human): SYN1, SYN2, SYN3
Mus musculus (house mouse): Syn1, Syn2, Syn3
Drosophila melanogaster (fruit fly): Syn
Caenorhabditis elegans (nematode): snn-1
Rattus norvegicus (rat): Syn1, Syn3, Syn2
Danio rerio (zebrafish): syn3, syn2a, syn1, syn2b

[References]
Giovedi S et al. Synapsin is a novel Rab3 effector protein on small synaptic vesicles. I. Identification and characterization of the synapsin I-Rab3 interactions in vitro and in intact nerve terminals. J Biol Chem 279:43760-8 (2004) doi:10.1074/jbc.M403293200
Feliciano P et al. Synapsin II and Rab3a cooperate in the regulation of epileptic and synaptic activity in the CA1 region of the hippocampus. J Neurosci 33:18319-30 (2013) doi:10.1523/JNEUROSCI.5293-12.2013
